Ortholog: Mimiviridae putative DNA-directed RNA polymerase subunit Rpb9
KEGG ortholog K26667

[Functional classification]
- KEGG Orthology (KO) > Not Included in Pathway or Brite > Unclassified: genetic information processing > Viral proteins
